MNXR137475: CDP-Diacylglycerol-pyrophostatase--C190

Reaction: CMP + 1-2-sn-glycerol-3-phosphate-C19-C19 = Cdp diacylglycerol (C19:0, C19:0) + H2O
Not balanced or not checked.

The same reaction in each source database:
- ModelSEED rxn13431 (CDP-Diacylglycerol-pyrophostatase--C190; CDAPPA190): H2O + cdp diacylglycerol (C19:0, C19:0) = CMP + H+ + 1-2-sn-glycerol-3-phosphate-C19-C19
